Left side:
- 3-oxooctanedioyl-CoA [3-oxooctanedioyl-CoA(5−)]: CHEBI:76335; formula C29H41N7O20P3S, charge -5; SMILES CC(C)(COP(=O)([O-])OP(=O)([O-])OC[C@H]1O[C@@H](n2cnc3c(N)ncnc32)[C@H](O)[C@@H]1OP(=O)([O-])[O-])[C@@H](O)C(=O)NCCC(=O)NCCSC(=O)CC(=O)CCCCC(=O)[O-]
- CoA [coenzyme A(4−)]: CHEBI:57287; formula C21H32N7O16P3S, charge -4; SMILES CC(C)(COP(=O)([O-])OP(=O)([O-])OC[C@H]1O[C@@H](n2cnc3c(N)ncnc32)[C@H](O)[C@@H]1OP(=O)([O-])[O-])[C@@H](O)C(=O)NCCC(=O)NCCS
Right side:
- hexanedioyl-CoA [adipoyl-CoA(5−)]: CHEBI:76327; formula C27H39N7O19P3S, charge -5; SMILES CC(C)(COP(=O)([O-])OP(=O)([O-])OC[C@H]1O[C@@H](n2cnc3c(N)ncnc32)[C@H](O)[C@@H]1OP(=O)([O-])[O-])[C@@H](O)C(=O)NCCC(=O)NCCSC(=O)CCCCC(=O)[O-]
- acetyl-CoA [acetyl-CoA(4−)]: CHEBI:57288; formula C23H34N7O17P3S, charge -4; SMILES CC(=O)SCCNC(=O)CCNC(=O)[C@H](O)C(C)(C)COP(=O)([O-])OP(=O)([O-])OC[C@H]1O[C@@H](n2cnc3c(N)ncnc32)[C@H](O)[C@@H]1OP(=O)([O-])[O-]
Reaction SMILES (left to right): CC(C)(COP(=O)([O-])OP(=O)([O-])OC[C@H]1O[C@@H](N2C=NC3=C2N=CN=C3N)[C@H](O)[C@@H]1OP(=O)([O-])[O-])[C@@H](O)C(=O)NCCC(=O)NCCSC(=O)CC(=O)CCCCC(=O)[O-].CC(C)(COP(=O)([O-])OP(=O)([O-])OC[C@H]1O[C@@H](N2C=NC3=C2N=CN=C3N)[C@H](O)[C@@H]1OP(=O)([O-])[O-])[C@@H](O)C(=O)NCCC(=O)NCCS>>CC(C)(COP(=O)([O-])OP(=O)([O-])OC[C@H]1O[C@@H](N2C=NC3=C2N=CN=C3N)[C@H](O)[C@@H]1OP(=O)([O-])[O-])[C@@H](O)C(=O)NCCC(=O)NCCSC(=O)CCCCC(=O)[O-].CC(=O)SCCNC(=O)CCNC(=O)[C@H](O)C(C)(C)COP(=O)([O-])OP(=O)([O-])OC[C@H]1O[C@@H](N2C=NC3=C2N=CN=C3N)[C@H](O)[C@@H]1OP(=O)([O-])[O-]
Status: approved, chemically balanced.

Literature: PMID:24075987

These participants make up RHEA:39067: 3-oxooctanedioyl-CoA + CoA = hexanedioyl-CoA + acetyl-CoA
